Model of regulatory processes controlling IRP1
A synergistic role of IRP1 and FBXL5 proteins in coordinating iron metabolism during cell proliferation. Nathan B. Johnson, et al. J Biol Chem. 2017 Sep 22;292(38):15976-15989. PMC5612127, F9

Model of regulatory processes controlling IRP1. IRP1 RNA-binding activity can be inactivated through insertion of an Fe-S cluster by the CIA pathway or by targeted polyubiquitination and degradation initiated by the ubiquitin E3 ligase FBXL5. Thus, IRP1 senses changes in cellular iron levels either through supply of iron for CIA followed by incorporation of an Fe-S cluster or by the iron-dependent activation of FBXL5, leading to degradation of the RNA-binding form of IRP1. FBXL5 protein stability is controlled by a constitutive and iron-induced mechanism (, , ). Both CIA and FBXL5 require iron, and as cells progress from an iron-deficient to an iron-replete state, inhibition of IRP1 prevents iron overload. Iron-dependent activation of these mechanisms leads to a suppression of IRP1, which reduces iron uptake. Presumably, the CIA system “acquires” iron more avidly than does FBXL5, but this remains to be determined. CIA acts to inhibit FBXL5, as evidenced by RNAi knockdown of CIA components, leading to increased expression of the ligase. The model predicts that as the CIA system increases in activity, it suppresses FBXL5, perhaps by limiting iron for formation of holo-FBXL5 or by generation of a signal indicative of increased demand for Fe-S biogenesis. In this condition, suppression of FBXL5 would enhance cellular iron uptake to meet the needs for increased Fe-S biogenesis. Once the CIA system is saturated with iron, activation of FBXL5 occurs, which then suppresses IRP1.

Automatic matches of the figure's words to Homo sapiens gene names (unchecked): IREB2, FBXL5, ACO1
